PAK
Homo sapiens, iPTMnet

Substrates (phosphorylation sites) (4):
- AURKA (aurora kinase A): S342 (UniProt); PMID 16246726
- MAP2K1 (mitogen-activated protein kinase kinase 1): S298 (UniProt); PMID 16129686
- MCOLN1 (mucolipin TRP cation channel 1): S557 (UniProt); S559 (UniProt); PMID 17988215
- NF2 (NF2, moesin-ezrin-radixin like (MERLIN) tumor suppressor): S518 (UniProt); PMID 17081983
